RAI1 (SGD:S000003215)
GO-CAM causal activity model. Organism: Saccharomyces cerevisiae S288C.

Annotated activities:
- RAI1 has enzyme regulator activity [PMID 10805743]
- RAI1 has mRNA 5'-diphosphatase activity [PMID 20802481]
- RAI1 acts in cleavage in ITS2 between 5.8S rRNA and LSU-rRNA of tricistronic rRNA transcript (SSU-rRNA, 5.8S rRNA, LSU-rRNA) [PMID 26638174]
- RAI1 acts in termination of RNA polymerase II transcription, poly(A)-coupled [PMID 15565157]
- RAI1 acts in maturation of 5.8S rRNA from tricistronic rRNA transcript (SSU-rRNA, 5.8S rRNA, LSU-rRNA) [PMID 10805743]
- RAI1 acts in maturation of LSU-rRNA from tricistronic rRNA transcript (SSU-rRNA, 5.8S rRNA, LSU-rRNA) [PMID 10805743]
- RAI1 acts in nuclear-transcribed mRNA catabolic process [PMID 20802481]
- RAI1 acts in deadenylation-independent decapping of nuclear-transcribed mRNA [PMID 20802481]
- RAI1 acts in nuclear polyadenylation-dependent rRNA catabolic process [PMID 16131592]
- RAI1 has phosphodiesterase decapping endonuclease activity [PMID 20802481]
Other statements:
- RAI1 (located in cytosol) [PMID 22932476]
- RAI1 (located in nucleus) [PMID 10805743]